Demosponge EST Sequencing Reveals a Complex Genetic Toolkit of the Simplest Metazoans
Demosponge EST Sequencing Reveals a Complex Genetic Toolkit of the Simplest Metazoans. Matija Harcet, et al. Mol Biol Evol. 2010 Dec;27(12):2747-2756. PMC2981516, F6

Maximum parsimony phylogenetic tree (A) based on concatenated sequences of proteins involved in signaling pathways. Homologs with E values of 1 × 10−20 or less in at least one organism were chosen for the analysis. Bootstrap values based on 1,000 replicates are shown on nodes. Wnt signaling pathway modules (B) and cell adhesion modules (C) found through sequence similarity with equivalent human homologs and mapped to respective standard KEGG pathways (http://www.genome.jp/kegg/pathway.html). The intensity ranging from yellow to red denotes the percent identity of the sponge transcript (or a fragment thereof) match to a human protein. Many of the identified similarities, especially in the low-identity range, are shared domains of a human multidomain protein. Legend for panels (B) and (C) shown at the bottom.

Text mining of the figure suggests these Homo sapiens genes: ELL, AN, ST2
